# HDAC8 (histone deacetylase 8)

Organism: Homo sapiens
Source: OmniPath curated transcription factor targets

Targets, with the resources that list them (9):
- FABP3 (fatty acid binding protein 3): ENCODE-distal
- ASPSCR1 (ASPSCR1 tether for SLC2A4, UBX domain containing): ENCODE-distal
- LY86 (lymphocyte antigen 86): ENCODE-distal
- DLK1 (delta like non-canonical Notch ligand 1): ENCODE-distal
- MOGAT2 (monoacylglycerol O-acyltransferase 2): ENCODE-distal
- NOTUM (notum, palmitoleoyl-protein carboxylesterase): ENCODE-distal
- ECD (ecdysoneless cell cycle regulator): ENCODE-distal
- PIGZ (phosphatidylinositol glycan anchor biosynthesis class Z (Gwada blood group)): ENCODE-distal
- CD7 (CD7 molecule): ENCODE-distal
